Cytosolic co-delivery of miRNA-34a and docetaxel with core-shell nanocarriers via caveolae-mediated pathway for the treatment of metastatic breast cancer
Cytosolic co-delivery of miRNA-34a and docetaxel with core-shell nanocarriers via caveolae-mediated pathway for the treatment of metastatic breast cancer. Li Zhang, et al. Sci Rep. 2017;7:46186. PMC5382875, F1

(a) Preparation of the CNCs. (b) Proposed mechanism for the cancer cell killing. The CNCs enter the blood vessel via systemic administration. Then, they accumulate in tumor tissue through the EPR effect, are taken up by cancer cells, obtain cytosolic delivery, and finally induce cell apoptosis via the synergistic anticancer effect of DTX and miRNA-34a.

Possible Homo sapiens genes, matched automatically to the figure's text: CD44, SIRT1, CDK6, NOTCH1
